Cholic acid (JAN/USAN)
KEGG drug D10699
Also called: Cholbam (TN)

## Properties
  Formula: C24H40O5
  Exact mass: 408.2876
  Mol weight: 408.57

## Efficacy
  Choleretic, Supplement (bile acid)

## Diseases
  Peroxisomal Disorders
  Zellweger spectrum disorder

## Targets
  NR1H4 (FXR)

## Pathways of the targets
  Bile secretion (hsa04976)

## Interactions
  Drug interaction

## Class
  Gastrointestinal agent
  DG01956  Bile acid preparation

## Classification
  Anatomical Therapeutic Chemical (ATC) classification > A ALIMENTARY TRACT AND METABOLISM > A05 BILE AND LIVER THERAPY > A05A BILE THERAPY > A05AA Bile acids and derivatives > A05AA03 Cholic acid
  USP drug classification > Genetic, Enzyme, or Protein Disorder: Replacement, Modifiers, Treatment > Cholic Acid
  Therapeutic category of drugs in Japan > 3  Agents affecting metabolism > 39  Other agents affecting metabolism > 399  Miscellaneous > 3999  Others
  Drug groups > Gastrointestinal agent > DG01956  Bile acid preparation
  Target-based classification of drugs > Nuclear receptors > Thyroid hormone like receptors > Liver X receptor like receptor > NR1H4 (FXR)
  New drug approvals in the USA [br08319.html] > New molecular entities and new therapeutic biological products
  New drug approvals in Europe [br08329.html] > European public assessment reports (EPAR) authorised medicine
  New drug approvals in Japan [br08318.html] > Drugs with new active ingredients
  New drug approvals in the USA, Europe and Japan [br08328.html] > Approval dates by FDA, EMA and PMDA

## Comment
  Bile acid
  Treatment of patients with inborn errors of cholesterol and bile acid synthesis and metabolism
  Same as: C00695
  Therapeutic category: 3999
  ATC code: A05AA03
  Product: D10699<JP/US>

## Cross-references
  CAS: 81-25-4
  PubChem: 254741660
  PDB-CCD: CHD[PDBj]
